Decreased, PPAR-alpha activation leads to Decreased, HSD17B10 expression
Key event relationship 257, AOP-Wiki
Upstream event: Decreased, PPAR-alpha activation
Downstream event: Decreased, HSD17B10 expression

Part of:
- Peroxisomal Fatty Acid Beta-Oxidation Inhibition Leading to Steatosis (AOP 36)